MOCO_RNA_motif regulon
Pelobacter carbinolicus str. DSM 2380, RegPrecise 3

Biological process: Molybdopterin biosynthesis; Tungsten homeostasis; Molybdenum homeostasis
Effector: Molybdenum
Regulator family: RF01055
Regulog: MOCO_RNA_motif - Desulfuromonadales
Regulator type: RNA regulatory element
Size: 7 genes in 5 operons
Method: comparative genomics reconstruction; positions are relative to the first gene's start codon

Regulated operons:
- aor. Element: TGCGCGGCAGTCTCC... at -156 (score 75.2). Genes: aor (Pcar_0665): Tungsten-containing aldehyde ferredoxin oxidoreductase (EC 1.2.7.5).
- moeA. Element: CAAGAATGCGCCTCC... at -461 (score 73.6). Genes: moeA (Pcar_0256): Molybdopterin biosynthesis protein MoeA.
- aor. Element: CAATACTACCAATCT... at -156 (score 73.2). Genes: aor (Pcar_0456): Tungsten-containing aldehyde ferredoxin oxidoreductase (EC 1.2.7.5).
- aor2. Element: GTACAGAACACGTCT... at -151 (score 75.3). Genes: aor2 (Pcar_2514): Tungsten-containing aldehyde:ferredoxin oxidoreductase (EC 1.2.7.5).
- modA-modB-modC. Element: CCTATGTGTTCCTCC... at -157 (score 21.2). Genes: modA (Pcar_2782): Molybdenum ABC transporter, periplasmic molybdenum-binding protein ModA (TC 3.A.1.8.1); modB (Pcar_2783): Molybdenum transport system permease protein ModB (TC 3.A.1.8.1); modC (Pcar_2784): Molybdenum transport ATP-binding protein ModC (TC 3.A.1.8.1).
